Curated chemical-gene interactions, Comparative Toxicogenomics Database
Organism: Homo sapiens

Effects on cell and tissue processes:
- the compound inhibits the reaction [[Trabectedin affects reactive oxygen species metabolic process] which results in increased abundance of Reactive Oxygen Species], in A549 Cells (PMID 36396105)

Compound: SYP-5 compound (MeSH C000616515)
